glutaminase
Metabolism Regulation Maps. Organism: Homo sapiens.

Reactions and influences:
1. (synthesis) => PKCepsilon mRNA (requires PKCepsilon gene; stimulated by NF-kappaB)
2. (synthesis) => PKCepsilon (requires PKCepsilon mRNA)
3. GAC + ATP => GAC {phosphorylated} + ADP (stimulated by PKCepsilon)
4. glutamine + H2O => glutamate + NH3 (catalysed by GAC {phosphorylated})

Genes: GLS, PRKCE, RELA

Small molecules and drugs: glutamine, H2O, glutamate, NH3, ATP, ADP